One subsystem of OptFlux repository model Nmb_iTM560, a genome-scale metabolic model of an organism that the file does not name: 9 reactions and 16 genes.
The model file names no subsystems; reactions are grouped by the subsystem or pathway that their identifiers have in BiGG, VMH, KEGG or MetaCyc, so a group may be only a fragment of its pathway.

reaction | equation | compartment | EC | gene rule | PMID
Succinate dehydrogenase | Ubiquinone-8 + Succinate + 1e-08 FAD -> Fumarate + Ubiquinol-8 | cytosol | 1.3.5.1 | NMB0950 and NMB0951 and NMB0948 and NMB0949 | -
Fumarase | Fumarate + H2O <-> L-Malate | cytosol | 4.2.1.2 | NMB1613 | -
Malate dehydrogenase (ubiquinone 8 as acceptor) | L-Malate + Ubiquinone-8 -> Oxaloacetate + Ubiquinol-8 | cytosol | - | NMB2096 | -
Citrate synthase | Acetyl-CoA + H2O + Oxaloacetate + 1e-06 Thiamine diphosphate -> Citrate + CoA + H+ | cytosol | 2.3.3.1, 2.3.3.16, 2.3.3.3 | NMB0954 | -
Aconitase (half-reaction A, Citrate hydro-lyase) | Citrate <-> Cis-Aconitate + H2O | cytosol | 4.2.1.3 | NMB1572 | -
Aconitase (half-reaction B, Isocitrate hydro-lyase) | Cis-Aconitate + H2O <-> Isocitrate | cytosol | 4.2.1.3 | NMB1572 | -
Isocitrate dehydrogenase (NADP) | Isocitrate + NADP+ <-> 2-Oxoglutarate + CO2 + NADPH | cytosol | 1.1.1.42 | NMB0920 | -
2-Oxogluterate dehydrogenase | 2-Oxoglutarate + CoA + NAD+ -> CO2 + NADH + Succinyl-CoA | cytosol | 1.2.1.52, 1.2.4.2, 1.8.1.4 | NMB0957 and NMB1216 and NMB1217 and NMB0955 and NMB0956 | -
Succinyl-CoA synthetase (ADP-forming) | ATP C10H12N5O13P3 + CoA + Succinate <-> ADP C10H12N5O10P2 + Phosphate + Succinyl-CoA | cytosol | 6.2.1.5 | NMB0959 and NMB0960 | -

Genes: NMB1572, NMB0957, NMB1216, NMB1217, NMB0955, NMB0956, NMB0954, NMB1613, NMB0920, NMB2096, NMB0950, NMB0951, NMB0948, NMB0949, NMB0959, NMB0960

Subsystem: Citric Acid Cycle